snap25a (ZFIN:ZDB-GENE-980526-468)
Organism: Danio rerio
Type: Gene Ontology causal activity model

Annotated activities:
- snap25a acts causally upstream of or within locomotory behavior [mutant phenotype: PMID 27605615]
- snap25a acts causally upstream of or within mitotic cytokinesis [mutant phenotype: PMID 16876784]
Other statements:
- snap25a (located in plasma membrane) [direct assay: PMID 16876784]